Pathway figure: Minimal Yet Powerful: The Role of Archaeal Small Heat Shock Proteins in Maintaining Protein Homeostasis
Paper: Minimal Yet Powerful: The Role of Archaeal Small Heat Shock Proteins in Maintaining Protein Homeostasis. Mousam Roy, et al. Front Mol Biosci. 2022;9:832160. PMC9133787, F3

Caption: Comparative representation of stress response pathway in three domains of life. In eukaryotes, sHsps bind to the unfolded proteins and prevent aggregation. The unfolded proteins can then be transferred to the Hsp70 pr Hsp100 system. They can refold a protein back to their native conformations. Additionally, Hsp90 can break the deadlock created by Hsp70 and can perform the refolding process. CCT (Hsp60) can also refold a protein back to its native conformation. In bacteria, the sHsps protect against aggregation by binding to unfolded proteins when subjected to stress. Hsp70 displaces the sHsps and takes over the refolding process. Additionally, Hsp100 (disaggregases) comes into the scenario and gets the final refolding complete. Similarly, in archaea, sHsps are the first line of defense. They protect the cell against stress-induced aggregation by binding to unfolded proteins. The unfolded protein substrates are then transferred by sHsps to Hsp60 (thermosome), which performs the final refolding.
